Pathway figure: The Hedgehog gene family of the cnidarian, Nematostella vectensis, and implications for understanding metazoan Hedgehog pathway evolution
Paper: The Hedgehog gene family of the cnidarian, Nematostella vectensis, and implications for understanding metazoan Hedgehog pathway evolution. David Q. Matus, et al. Dev Biol. ;313(2):501-518. PMC2288667, F7
Possible Homo sapiens genes, matched automatically to the figure's text: HINT1, SHH, DHH, IHH

Caption: Data from the genomes of the anthozoan cnidarian Nematostella vectensis and the demosponge, Amphimedon queenslandica suggest that the origin of the Hedgehog signaling molecule arose in the eumetazoan ancestor (). The choanoflagellate, Monosiga ovata possesses a hint/intein “hog” containing gene (), but no gene possessing a signal or “hedge” domain has been found. The demosponge, A. queenslandica possesses both hint/intein genes as well as a gene possessing a “hedge” domain tethered to a fat-like cadherin (). An ortholog of this gene has been found in the N. vectensis genome. However, N. vectensis also possesses two true hedgehogs as well as three hint/intein genes. While Hint/intein containing genes have not been identified in most bilaterians surveyed, C. elegans, which lacks true hedgehog genes (; ), possesses two families of Hint/intein containing genes, with novel N-terminal domains (warthog and groundhog). However, a true hedgehog gene has been identified in the slowly evolving nematode, Xiphinema index (M. Blaxter pers. comm.). Based on phylogenetic analyses () it appears likely that nematode groundhog, warthog, and quahog genes are derived from an ancestral nematode true hedgehog gene (solid arrow), however additional data may be necessary to rule out the possibility that these genes could also be derived from non-bilaterian hint-only genes (dashed arrow) The hedgehog ligands diversified within the Vertebrata.
